A human disease entry

## Genes
* FXN (GAA repeat expansion) (frataxin)

## Pathways
* Porphyrin metabolism (hsa00860)

## Drugs
* Omaveloxolone

Name of this disease: Friedreich ataxia
KEGG disease H00067
Category: Neurodegenerative disease

Friedreich ataxia is one of the most common forms of autosomal recessive ataxia caused by severely reduced levels of frataxin as a result of a large GAA triplet-repeat expansion within the first intron of the frataxin gene. Frataxin deficiency is thought to cause generation of reactive oxygen species, reactive nitrogen species and mitochondrial dysfunction.

## Parent group
* Spinocerebellar degeneration

## Classification
* Human diseases in ICD-11 classification > 08 Diseases of the nervous system > Movement disorders > 8A03  Ataxic disorders

## Comment
* Disease class: mitochondrial disorder
* Affected region: spinal cord, peripheral nerves
* Microscopic lesion: brain iron accumulation

## Cross-references
* ICD-11: 8A03.10
* MeSH: D005621
* OMIM: 229300

## References
* Pandolfo M. Friedreich ataxia. Arch Neurol 65:1296-303 (2008) doi:10.1001/archneur.65.10.1296
* Babady NE et al. Advancements in the pathophysiology of Friedreich's Ataxia and new prospects for treatments. Mol Genet Metab 92:23-35 (2007) doi:10.1016/j.ymgme.2007.05.009
* Finsterer J. Central nervous system manifestations of mitochondrial disorders. Acta Neurol Scand 114:217-38 (2006) doi:10.1111/j.1600-0404.2006.00671.x
* Kwong JQ et al. The role of mitochondria in inherited neurodegenerative diseases. J Neurochem 97:1659-75 (2006) doi:10.1111/j.1471-4159.2006.03990.x
* Calabrese V et al. Oxidative stress, mitochondrial dysfunction and cellular stress response in Friedreich's ataxia. J Neurol Sci 233:145-62 (2005) doi:10.1016/j.jns.2005.03.012
